Ortholog: hypocretin (orexin) receptor 1
KEGG ortholog K04238
Symbol: HCRTR1

Pathways
  Neuroactive ligand-receptor interaction (map04080)
  Hormone signaling (map04081)

Functional classification
  KEGG Orthology (KO) > Brite Hierarchies > Protein families: signaling and cellular processes > G protein-coupled receptors
  G protein-coupled receptors > Rhodopsin family > Peptide > Orexin

Genes in model organisms
  Homo sapiens (human): HCRTR1
  Mus musculus (house mouse): Hcrtr1
  Rattus norvegicus (rat): Hcrtr1

Cross-references
  GO: 0016499

References
  Sakurai T et al. Orexins and orexin receptors: a family of hypothalamic neuropeptides and G protein-coupled receptors that regulate feeding behavior. Cell 92:573-85 (1998) PMID:9491897
  Ziolkowska A et al. Orexins stimulate glucocorticoid secretion from cultured rat and human adrenocortical cells, exclusively acting via the OX1 receptor. J Steroid Biochem Mol Biol 96:423-9 (2005) doi:10.1016/j.jsbmb.2005.05.003
